MNXR113632: (2E,6E)-farnesyl-diphosphate diphosphate-lyase (cyclizing, valerena-4,7(11)-diene-forming)

Reaction: diphosphate (MNXM11) + valerena-4,7(11)-diene (MNXM97274) = (2E,6E)-farnesyl diphosphate (MNXM1363833)
Mass and charge balanced.
Compounds:
- diphosphate (MNXM11; chebi:33019), HO7P2, charge -3, SMILES [H]OP(=O)([O-])OP(=O)([O-])[O-]
- valerena-4,7(11)-diene (MNXM97274; chebi:68625), C15H24, charge 0, SMILES CC(C)=C[C@@H]1CC[C@@H](C)[C@H]2CCC(C)=C12
- (2E,6E)-farnesyl diphosphate (MNXM1363833; chebi:175763), C15H25O7P2, charge -3, SMILES CC(C)=CCC/C(C)=C/CC/C(C)=C/COP(=O)([O-])OP(=O)([O-])[O-]
EC numbers: 4.2.3.139 (valerena-4,7(11)-diene synthase)

The same reaction in each source database:
- KEGG R10275 ((2E,6E)-farnesyl-diphosphate diphosphate-lyase (cyclizing, valerena-4,7(11)-diene-forming)): trans,trans-Farnesyl diphosphate <=> Valerena-4,7(11)-diene + Diphosphate
- MetaCyc RXN-13769: (2E,6E)-farnesyl diphosphate => valerena-4,7(11)-diene + diphosphate
- Rhea 34467: (2E,6E)-farnesyl diphosphate = valerena-4,7(11)-diene + diphosphate
- ModelSEED rxn40121 ((2E,6E)-farnesyl-diphosphate diphosphate-lyase (cyclizing, valerena-4,7(11)-diene-forming)): Farnesyldiphosphate = PPi + H+ + Valerena-4,7(11)-diene
